Candidate Homo sapiens genes, from OCR of the figure and alias matching: BDNF, CXCR4, MT-CO2

Caption: Potential HIV-related neuropathic pain pathway. Peripheral nerve inflammation after HIV infection, promotes the release of neurotransmitters and neuropeptides that stimulate glial cells in the spinal cord. The activated glia induce release of pro-inflammatory factors, such as cytokines, nerve growth factors, chemokines, glutamates, etc., which bind their receptors on the neurons to induce a massive Ca2+ influx into neurons. Ca2+ is rapidly sequestrated by mitochondria. This consequently damages MnSOD activity and increases mitochondrial ROS production, which in turn results in synaptic plasticity of the dorsal horn neurons. It is possible that ROS injures the production of GABA through GAD67 synthesis inhibition. CaM = calcium-calmodulin; Chemo=chemokines; Cyto=cytokines; glu = glutamate; NMDA-R = N-methyl-D-aspartate receptor; NO = nitric oxide.
Paper: The Molecular and Pharmacological Mechanisms of HIV-Related Neuropathic Pain. Shuanglin Hao. Curr Neuropharmacol. 2013 Sep;11(5):499-512. PMC3763758, F1
Pathway figure: HIV-related neuropathic pain pathway
